Ketoconazole (part 3 of 4)
Homo sapiens, Comparative Toxicogenomics Database, MeSH D007654

- Ketoconazole promotes the reaction [TNF protein results in increased secretion of Dinoprostone] (PMID 16784723)
- [Ketoconazole results in decreased activity of UGT1A1 protein] which results in decreased metabolism of Irinotecan (PMID 22447115)
- Ketoconazole inhibits the reaction [Vitamin D analog results in increased activity of VDR protein] (PMID 16280049)
- Ketoconazole inhibits the reaction [Oxygen deficiency results in increased expression of VEGFA mRNA] (PMID 21566342)

Effects on cell and tissue processes:
- Ketoconazole inhibits the reaction [Dinoprostone results in increased activation of adenylate cyclase activity], in Epidermis, Cell Line, Tumor (PMID 12164941)
- Ketoconazole inhibits the reaction [[Dinoprostone results in increased activation of adenylate cyclase activity] which results in increased abundance of Cyclic AMP], in Epidermis, Cell Line, Tumor (PMID 12164941)
- Ketoconazole inhibits the reaction [IL4 protein results in increased activation of adenylate cyclase activity], in B-Lymphocytes, Cells, Cultured (PMID 12230500)
- Ketoconazole results in decreased activation of adenylate cyclase activity, in T-Lymphocytes, Cells, Cultured (PMID 11886533)
- Ketoconazole inhibits the reaction [Dinoprostone results in increased activation of protein kinase A activity], in Epidermis, Cell Line, Tumor (PMID 12164941)
- Ketoconazole inhibits the reaction [IL4 protein results in increased activation of protein kinase A activity], in B-Lymphocytes, Cells, Cultured (PMID 12230500)
- Ketoconazole results in decreased activation of protein kinase A activity, in T-Lymphocytes, Cells, Cultured (PMID 11886533)
- Ketoconazole results in decreased androgen catabolic process, in Microsomes, Liver (PMID 31102695)
- Ketoconazole results in decreased androgen catabolic process, in Intestines, Microsomes (PMID 31102695)
- [Ketoconazole results in decreased androgen catabolic process] which results in increased hydroxylation of Testosterone, in Microsomes, Liver (PMID 31102695)
- [Ketoconazole results in decreased androgen catabolic process] which results in increased hydroxylation of Testosterone, in Intestines, Microsomes (PMID 31102695)
- [Goserelin co-treated with Dutasteride co-treated with bicalutamide co-treated with Ketoconazole] affects androgen metabolic process, in Tissues (PMID 24323034)
- [[Goserelin co-treated with Dutasteride co-treated with bicalutamide co-treated with Ketoconazole] affects androgen metabolic process] which results in decreased abundance of Androsterone, in Serum (PMID 24323034)
- [[Goserelin co-treated with Dutasteride co-treated with bicalutamide co-treated with Ketoconazole] affects androgen metabolic process] which results in decreased abundance of Dehydroepiandrosterone, in Serum (PMID 24323034)
- [[Goserelin co-treated with Dutasteride co-treated with bicalutamide co-treated with Ketoconazole] affects androgen metabolic process] which results in decreased abundance of Dehydroepiandrosterone Sulfate, in Serum (PMID 24323034)
- [[Goserelin co-treated with Dutasteride co-treated with bicalutamide co-treated with Ketoconazole] affects androgen metabolic process] which results in decreased abundance of Dihydrotestosterone, in Prostate (PMID 24323034)
- [[Goserelin co-treated with Dutasteride co-treated with bicalutamide co-treated with Ketoconazole] affects androgen metabolic process] which results in decreased abundance of Dihydrotestosterone, in Serum (PMID 24323034)
- [[Goserelin co-treated with Dutasteride co-treated with bicalutamide co-treated with Ketoconazole] affects androgen metabolic process] which results in decreased abundance of Testosterone, in Serum (PMID 24323034)
- [[Goserelin co-treated with Dutasteride co-treated with bicalutamide co-treated with Ketoconazole] affects androgen metabolic process] which results in increased abundance of Androstenedione, in Prostate (PMID 24323034)
- [[Goserelin co-treated with Dutasteride co-treated with bicalutamide co-treated with Ketoconazole] affects androgen metabolic process] which results in increased abundance of Testosterone, in Prostate (PMID 24323034)
- Ketoconazole promotes the reaction [Terfenadine results in increased apoptotic process], in Hep G2 Cells (PMID 12244568)
- Ketoconazole results in decreased ATP biosynthetic process, in Hep G2 Cells (PMID 29407385)
- Ketoconazole results in decreased ATP biosynthetic process, in Hepatocytes, Cell Line, Tumor (PMID 29407385)
- Ketoconazole results in decreased bile acid catabolic process, in Microsomes, Liver (PMID 31102695)
- Ketoconazole results in decreased bile acid catabolic process, in Intestines, Microsomes (PMID 31102695)
- [Ketoconazole results in decreased bile acid catabolic process] which results in increased oxidation of Lithocholic Acid, in Microsomes, Liver (PMID 31102695)
- [Ketoconazole results in decreased bile acid catabolic process] which results in increased oxidation of Lithocholic Acid, in Intestines, Microsomes (PMID 31102695)
- Ketoconazole affects C21-steroid hormone metabolic process, in Adrenal Cortex, Cell Line (PMID 23038793)
- Ketoconazole affects C21-steroid hormone metabolic process, in Adrenal Cortex, Cell Line, Tumor (PMID 23038793)
- [Ketoconazole affects C21-steroid hormone metabolic process] which affects the abundance of Corticosterone, in Adrenal Cortex, Cell Line (PMID 23038793)
- [Ketoconazole affects C21-steroid hormone metabolic process] which results in decreased abundance of 17-alpha-Hydroxypregnenolone, in Adrenal Cortex, Cell Line, Tumor (PMID 23038793)
- [Ketoconazole affects C21-steroid hormone metabolic process] which results in decreased abundance of 17-alpha-Hydroxypregnenolone, in Adrenal Cortex, Cell Line (PMID 23038793)
- [Ketoconazole affects C21-steroid hormone metabolic process] which results in decreased abundance of 17-alpha-Hydroxyprogesterone, in Adrenal Cortex, Cell Line (PMID 23038793)
- [Ketoconazole affects C21-steroid hormone metabolic process] which results in decreased abundance of 17-alpha-Hydroxyprogesterone, in Adrenal Cortex, Cell Line, Tumor (PMID 23038793)
- [Ketoconazole affects C21-steroid hormone metabolic process] which results in decreased abundance of Androstenedione, in Adrenal Cortex, Cell Line, Tumor (PMID 23038793)
- [Ketoconazole affects C21-steroid hormone metabolic process] which results in decreased abundance of Androstenedione, in Adrenal Cortex, Cell Line (PMID 23038793)
- [Ketoconazole affects C21-steroid hormone metabolic process] which results in decreased abundance of Cortisone, in Adrenal Cortex, Cell Line (PMID 23038793)
- [Ketoconazole affects C21-steroid hormone metabolic process] which results in decreased abundance of Cortodoxone, in Adrenal Cortex, Cell Line, Tumor (PMID 23038793)
- [Ketoconazole affects C21-steroid hormone metabolic process] which results in decreased abundance of Cortodoxone, in Adrenal Cortex, Cell Line (PMID 23038793)
- [Ketoconazole affects C21-steroid hormone metabolic process] which results in decreased abundance of Dehydroepiandrosterone, in Adrenal Cortex, Cell Line, Tumor (PMID 23038793)
- [Ketoconazole affects C21-steroid hormone metabolic process] which results in decreased abundance of Desoxycorticosterone, in Adrenal Cortex, Cell Line, Tumor (PMID 23038793)
- [Ketoconazole affects C21-steroid hormone metabolic process] which results in decreased abundance of Hydrocortisone, in Adrenal Cortex, Cell Line (PMID 23038793)
- [Ketoconazole affects C21-steroid hormone metabolic process] which results in decreased abundance of Pregnenolone, in Adrenal Cortex, Cell Line, Tumor (PMID 23038793)
- [Ketoconazole affects C21-steroid hormone metabolic process] which results in decreased abundance of Testosterone, in Adrenal Cortex, Cell Line, Tumor (PMID 23038793)
- [Ketoconazole affects C21-steroid hormone metabolic process] which results in increased abundance of Desoxycorticosterone, in Adrenal Cortex, Cell Line (PMID 23038793)
- [Ketoconazole affects C21-steroid hormone metabolic process] which results in increased abundance of Pregnenolone, in Adrenal Cortex, Cell Line (PMID 23038793)
- [Ketoconazole affects C21-steroid hormone metabolic process] which results in increased abundance of Progesterone, in Adrenal Cortex, Cell Line (PMID 23038793)
- [Ketoconazole affects C21-steroid hormone metabolic process] which results in increased abundance of Progesterone, in Adrenal Cortex, Cell Line, Tumor (PMID 23038793)
- Ketoconazole affects calcium ion homeostasis, in Hepatocytes, Cells, Cultured (PMID 30426164)
- Ketoconazole affects cAMP biosynthetic process, in T-Lymphocytes, Cells, Cultured (PMID 11886533)
- Ketoconazole affects the reaction [dimethylarsinous acid results in increased cell death], in Liver, Stem Cells, Cell Line (PMID 30262279)
- Ketoconazole affects the reaction [dimethylmonothioarsinic acid affects cell death], in Liver, Stem Cells, Cell Line (PMID 30262279)
- Ketoconazole promotes the reaction [1-Methyl-4-phenylpyridinium results in increased cell death], in Nervous System, Cell Line, Tumor (PMID 20345925)
- [Buthionine Sulfoximine results in decreased glutathione biosynthetic process] promotes the reaction [Ketoconazole results in decreased cell growth], in Hepatocytes, Cell Line, Tumor (PMID 29407385)
- [Buthionine Sulfoximine results in increased susceptibility to Ketoconazole] which results in decreased cell growth, in Hepatocytes, Cell Line, Tumor (PMID 29407385)
- Ketoconazole affects cell growth, in Hepatocytes, Cells, Cultured (PMID 30426164)
- Ketoconazole results in decreased cell population proliferation, in Jurkat Cells (PMID 17432820)
- [Terfenadine co-treated with Ketoconazole] results in decreased cell population proliferation, in Leukocytes, Mononuclear (PMID 12244568)
- Ketoconazole affects cellular calcium ion homeostasis, in Hepatocytes, Cells, Cultured, Intracellular Space (PMID 35156134)
- [Ketoconazole affects cellular calcium ion homeostasis] which results in increased abundance of Calcium, in Hepatocytes, Cells, Cultured, Intracellular Space (PMID 35156134)
- [Ketoconazole inhibits the reaction [CYP3A4 protein results in decreased susceptibility to Docetaxel]] which results in decreased cellular metabolic process, in Hep G2 Cells (PMID 34780725)
- Ketoconazole inhibits the reaction [[CYP3A4 protein results in increased metabolism of lasiocarpine] which results in decreased cellular metabolic process], in Lung, Cell Line (PMID 31103741)
- Ketoconazole results in decreased cellular metabolic process, in Hepatocytes, Cells, Cultured (PMID 31066974, 35156134)
- Ketoconazole results in decreased cellular metabolic process, in HEK293 Cells (PMID 32659470)
- Ketoconazole results in decreased cellular metabolic process, in Hepatocytes, Cell Line, Transformed, Spheroids, Cellular (PMID 34762139)
- Ketoconazole results in decreased cellular metabolic process, in Granulosa Cells, Cell Line, Tumor (PMID 36621641)
- Ketoconazole results in decreased cellular metabolic process, in Ovarian Follicle, Cells, Cultured (PMID 36621641)
- Ketoconazole inhibits the reaction [BM 15766 results in increased cellular response to UV-B], in Foreskin, Epidermis, Keratinocytes, Cells, Cultured (PMID 16365879)
- Ketoconazole inhibits the reaction [[BM 15766 results in increased cellular response to UV-B] which results in increased expression of CYP24A1 mRNA], in Foreskin, Epidermis, Keratinocytes, Cells, Cultured (PMID 16365879)
- Ketoconazole results in decreased cellular response to UV-B, in Foreskin, Dermis, Fibroblasts, Cells, Cultured (PMID 16824767)
- [Ketoconazole results in decreased cellular response to UV-B] which results in decreased vitamin D3 metabolic process, in Foreskin, Dermis, Fibroblasts, Cells, Cultured (PMID 16824767)
- Ketoconazole results in decreased cellular response to xenobiotic stimulus, in Skin, Cell Line, Tumor (PMID 23125191)
- [Ketoconazole results in decreased cellular response to xenobiotic stimulus] which results in decreased susceptibility to Erlotinib Hydrochloride, in Skin, Cell Line, Tumor (PMID 23125191)
- Ketoconazole inhibits the reaction [[CYP2C8 protein results in increased susceptibility to Amodiaquine] which results in increased cysteine-type endopeptidase activity involved in apoptotic process], in Hep G2 Cells (PMID 31629065)
- [Ketoconazole co-treated with bisphenol A] results in increased estrogen biosynthetic process, in Adrenal Glands, Cell Line, Tumor (PMID 31352099)
- [[Ketoconazole co-treated with bisphenol A] results in increased estrogen biosynthetic process] which results in increased secretion of Estradiol, in Adrenal Glands, Cell Line, Tumor (PMID 31352099)
- Ketoconazole inhibits the reaction [Atorvastatin results in decreased glucose catabolic process], in Hep G2 Cells (PMID 26616219)
- Ketoconazole inhibits the reaction [Rifampin results in decreased glucose catabolic process], in Hep G2 Cells (PMID 26616219)
- Ketoconazole affects glutathione biosynthetic process, in Hepatocytes, Cells, Cultured (PMID 30426164)
- [Ketoconazole results in decreased glutathione derivative biosynthetic process] which results in decreased glutathionylation of fraxinellone, in Microsomes, Liver (PMID 32484342)
- Ketoconazole results in decreased glycosphingolipid biosynthetic process, in Astrocytes, Cell Line, Tumor (PMID 14662772)
- Ketoconazole results in decreased glycosphingolipid biosynthetic process, in B-Lymphocytes, Cell Line, Tumor (PMID 14662772)
- Ketoconazole results in decreased glycosphingolipid biosynthetic process, in Ovary, Cell Line, Tumor (PMID 14662772)
- Ketoconazole results in decreased glycosphingolipid biosynthetic process, in Urinary Bladder, Cell Line, Tumor (PMID 14662772)
- [Ketoconazole results in decreased glycosphingolipid biosynthetic process] which results in decreased abundance of globotriaosylceramide, in Astrocytes, Cell Line, Tumor (PMID 14662772)
- [Ketoconazole results in decreased glycosphingolipid biosynthetic process] which results in decreased abundance of globotriaosylceramide, in B-Lymphocytes, Cell Line, Tumor (PMID 14662772)
- [Ketoconazole results in decreased glycosphingolipid biosynthetic process] which results in decreased abundance of globotriaosylceramide, in Ovary, Cell Line, Tumor (PMID 14662772)
- [Ketoconazole results in decreased glycosphingolipid biosynthetic process] which results in decreased abundance of globotriaosylceramide, in Urinary Bladder, Cell Line, Tumor (PMID 14662772)
- [Ketoconazole results in decreased glycosphingolipid biosynthetic process] which results in decreased abundance of Glucosylceramides, in Astrocytes, Cell Line, Tumor (PMID 14662772)
- [Ketoconazole results in decreased glycosphingolipid biosynthetic process] which results in decreased abundance of Glucosylceramides, in B-Lymphocytes, Cell Line, Tumor (PMID 14662772)
- [Ketoconazole results in decreased glycosphingolipid biosynthetic process] which results in decreased abundance of Glucosylceramides, in Ovary, Cell Line, Tumor (PMID 14662772)
- [Ketoconazole results in decreased glycosphingolipid biosynthetic process] which results in decreased abundance of Glucosylceramides, in Urinary Bladder, Cell Line, Tumor (PMID 14662772)
- [Ketoconazole results in decreased glycosphingolipid biosynthetic process] which results in decreased abundance of Lactosylceramides, in Astrocytes, Cell Line, Tumor (PMID 14662772)
- [Ketoconazole results in decreased glycosphingolipid biosynthetic process] which results in decreased abundance of Lactosylceramides, in B-Lymphocytes, Cell Line, Tumor (PMID 14662772)
- [Ketoconazole results in decreased glycosphingolipid biosynthetic process] which results in decreased abundance of Lactosylceramides, in Ovary, Cell Line, Tumor (PMID 14662772)
- [Ketoconazole results in decreased glycosphingolipid biosynthetic process] which results in decreased abundance of Lactosylceramides, in Urinary Bladder, Cell Line, Tumor (PMID 14662772)
- Ketoconazole results in increased import across plasma membrane, in Madin Darby Canine Kidney Cells (PMID 25844889)
- Ketoconazole results in decreased leukocyte chemotaxis, in Neutrophils (PMID 2177039)
- Ketoconazole affects lipid biosynthetic process, in Hepatocytes, Cells, Cultured (PMID 30426164)
- Ketoconazole affects lipid metabolic process, in Hep G2 Cells (PMID 35156134)
- Ketoconazole affects lipid metabolic process, in Hepatocytes, Cells, Cultured (PMID 35156134)
- [Ketoconazole affects lipid metabolic process] which results in increased abundance of Lipids, in Hep G2 Cells (PMID 35156134)
- [Ketoconazole affects lipid metabolic process] which results in increased abundance of Lipids, in Hepatocytes, Cells, Cultured (PMID 35156134)
- [Ketoconazole affects lipid metabolic process] which results in increased abundance of Phospholipids, in Hep G2 Cells (PMID 35156134)
- Ketoconazole inhibits the reaction [Mitogens results in increased lymphocyte activation], in Neutrophils (PMID 2177039)
- [Ketoconazole affects regulation of mitochondrial membrane potential] which results in increased membrane hyperpolarization, in Hepatocytes, Cells, Cultured, Mitochondrial Membranes (PMID 35156134)
- Ketoconazole results in increased natural killer cell mediated cytotoxicity, in Hepatocytes, Cell Line (PMID 32060585)
- [Ketoconazole results in increased natural killer cell mediated cytotoxicity] which results in increased secretion of IFNG protein, in Hepatocytes, Cell Line (PMID 32060585)
- Ketoconazole inhibits the reaction [[CYP3A4 protein results in increased susceptibility to Amodiaquine] which results in increased necrotic cell death], in Hep G2 Cells (PMID 31629065)
- Ketoconazole promotes the reaction [Calcitriol results in increased negative regulation of G1 to G0 transition], in Prostate, Cell Line, Tumor (PMID 20206692)
- [Ketoconazole results in decreased activity of CYP17A1 protein] which results in increased negative regulation of lyase activity, in Adrenal Cortex, Cell Line, Tumor (PMID 31330226)
- [[Ketoconazole results in decreased activity of CYP17A1 protein] which results in increased negative regulation of lyase activity] which results in decreased chemical synthesis of Androstenedione, in Adrenal Cortex, Cell Line, Tumor (PMID 31330226)
- [[Ketoconazole results in decreased activity of CYP17A1 protein] which results in increased negative regulation of lyase activity] which results in decreased metabolism of 17-alpha-Hydroxyprogesterone, in Adrenal Cortex, Cell Line, Tumor (PMID 31330226)
- [Ketoconazole results in decreased activity of CYP17A1 protein] which results in increased negative regulation of oxidoreductase activity, in Adrenal Cortex, Cell Line, Tumor (PMID 31330226)
- [[Ketoconazole results in decreased activity of CYP17A1 protein] which results in increased negative regulation of oxidoreductase activity] which results in decreased chemical synthesis of 17-alpha-Hydroxyprogesterone, in Adrenal Cortex, Cell Line, Tumor (PMID 31330226)
- [[Ketoconazole results in decreased activity of CYP17A1 protein] which results in increased negative regulation of oxidoreductase activity] which results in decreased hydroxylation of Progesterone, in Adrenal Cortex, Cell Line, Tumor (PMID 31330226)
- Ketoconazole results in increased negative regulation of voltage-gated potassium channel activity, in HEK293 Cells (PMID 16542653)
- Ketoconazole results in decreased oxidative demethylation, in Microsomes, Liver (PMID 11055268)
- [Ketoconazole results in decreased oxidative demethylation] which results in decreased metabolism of roquinimex, in Microsomes, Liver (PMID 11055268)
- Ketoconazole affects phospholipid biosynthetic process, in Hepatocytes, Cells, Cultured (PMID 30426164)
- Ketoconazole affects polyamine metabolic process, in Microsomes, Liver (PMID 38346634)
- [Ketoconazole affects polyamine metabolic process] which results in decreased metabolism of N-(1,3-dimethylbutyl)-N'-phenyl-p-phenylenediamine quinone, in Microsomes, Liver (PMID 38346634)
- Ketoconazole inhibits the reaction [Galactosamine results in increased positive regulation of apoptotic DNA fragmentation], in Hep G2 Cells (PMID 17936189)
- Ketoconazole inhibits the reaction [CYP26A1 protein inhibits the reaction [Tretinoin promotes the reaction [FAS protein results in increased positive regulation of apoptotic process]]], in HeLa Cells (PMID 15703382)
- Ketoconazole inhibits the reaction [CYP26A1 protein inhibits the reaction [Tretinoin promotes the reaction [FAS protein results in increased positive regulation of apoptotic process]]], in Lung, Cell Line, Tumor (PMID 15703382)
- Ketoconazole inhibits the reaction [CYP26A1 protein inhibits the reaction [Tretinoin promotes the reaction [TNF protein results in increased positive regulation of apoptotic process]]], in HeLa Cells (PMID 15703382)
- Ketoconazole inhibits the reaction [CYP26A1 protein inhibits the reaction [Tretinoin promotes the reaction [TNF protein results in increased positive regulation of apoptotic process]]], in Lung, Cell Line, Tumor (PMID 15703382)
- Ketoconazole inhibits the reaction [CYP26A1 protein inhibits the reaction [Tretinoin promotes the reaction [TNFSF10 protein results in increased positive regulation of apoptotic process]]], in HeLa Cells (PMID 15703382)
- Ketoconazole inhibits the reaction [CYP26A1 protein inhibits the reaction [Tretinoin promotes the reaction [TNFSF10 protein results in increased positive regulation of apoptotic process]]], in Lung, Cell Line, Tumor (PMID 15703382)
- Ketoconazole inhibits the reaction [Erlotinib Hydrochloride results in increased positive regulation of apoptotic process], in Skin, Cell Line, Tumor (PMID 23125191)
- Ketoconazole promotes the reaction [Paclitaxel results in increased positive regulation of apoptotic process], in Hep G2 Cells (PMID 14512701)
- Ketoconazole results in increased positive regulation of apoptotic process, in Hep G2 Cells (PMID 24752500)
- TNF protein promotes the reaction [Ketoconazole results in increased positive regulation of apoptotic process], in Hep G2 Cells (PMID 24752500)
- Ketoconazole promotes the reaction [26,26,26,27,27,27-hexafluoro-1,25-dihydroxyvitamin D3 results in increased positive regulation of bone mineralization], in Fetus, Osteoblasts, Cells, Cultured (PMID 12016462)
- Ketoconazole promotes the reaction [Calcitriol results in increased positive regulation of bone mineralization], in Fetus, Osteoblasts, Cells, Cultured (PMID 12016462)
- Ketoconazole inhibits the reaction [Aflatoxin B1 results in increased positive regulation of cell death], in Hepatocytes, Cells, Cultured (PMID 22524704)
- Ketoconazole inhibits the reaction [Aflatoxin B1 results in increased positive regulation of cell death], in Hepatocytes, Cell Line, Tumor (PMID 20233841)
- Ketoconazole inhibits the reaction [[Carbamazepine co-treated with Sertraline] results in increased positive regulation of cell death], in HEK293 Cells (PMID 25656284)
- Ketoconazole inhibits the reaction [CYP3A4 protein promotes the reaction [diosbulbin B results in increased positive regulation of cell death]], in Hepatocytes, Cell Line (PMID 27836570)
- Ketoconazole inhibits the reaction [CYP3A4 protein promotes the reaction [diosbulbin B results in increased positive regulation of cell death]], in Hep G2 Cells (PMID 27836570)
- Ketoconazole inhibits the reaction [diosbulbin B results in increased positive regulation of cell death], in Hepatocytes, Cell Line (PMID 27836570)
- Ketoconazole inhibits the reaction [diosbulbin B results in increased positive regulation of cell death], in Hep G2 Cells (PMID 27836570)
- Ketoconazole inhibits the reaction [Shiga Toxin 1 results in increased positive regulation of cell death], in Astrocytes, Cell Line, Tumor (PMID 14662772)
- Ketoconazole inhibits the reaction [Shiga Toxin 1 results in increased positive regulation of cell death], in Larynx, Epithelial Cells, Cell Line, Tumor (PMID 14662772)
